OR6B3: innate immunity interactions
Curated in InnateDB. Organism: Homo sapiens.

- Phosphorylation of OR6B3 by SRPK1 (phosphorylation reaction; SRPK1 as enzyme, OR6B3 as enzyme target). protein kinase assay, PMID 23602568